IMOL S-140
Mus musculus, Comparative Toxicogenomics Database, MeSH C011582

IMOL S-140 results in decreased activity of protein:
- Ache, Bche (PMID 21767560)

Interactions in context:
- [tris(2-butoxyethyl) phosphate co-treated with IMOL S-140 co-treated with tri-(2-chloroisopropyl)phosphate co-treated with tris(1,3-dichloro-2-propyl)phosphate co-treated with triphenyl phosphate co-treated with santicizer 148 co-treated with tris(chloroethyl)phosphate co-treated with 2-ethylhexyldiphenylphosphate co-treated with tributyl phosphate] results in decreased expression of ADM mRNA (PMID 33367866)
- [tris(2-butoxyethyl) phosphate co-treated with IMOL S-140 co-treated with tri-(2-chloroisopropyl)phosphate co-treated with tris(1,3-dichloro-2-propyl)phosphate co-treated with triphenyl phosphate co-treated with santicizer 148 co-treated with tris(chloroethyl)phosphate co-treated with 2-ethylhexyldiphenylphosphate co-treated with tributyl phosphate] results in increased expression of ADM2 mRNA (PMID 33367866)
- [tris(2-butoxyethyl) phosphate co-treated with IMOL S-140 co-treated with tri-(2-chloroisopropyl)phosphate co-treated with tris(1,3-dichloro-2-propyl)phosphate co-treated with triphenyl phosphate co-treated with santicizer 148 co-treated with tris(chloroethyl)phosphate co-treated with 2-ethylhexyldiphenylphosphate co-treated with tributyl phosphate] results in decreased expression of APLNR mRNA (PMID 33367866)
- [tris(2-butoxyethyl) phosphate co-treated with IMOL S-140 co-treated with tri-(2-chloroisopropyl)phosphate co-treated with tris(1,3-dichloro-2-propyl)phosphate co-treated with triphenyl phosphate co-treated with santicizer 148 co-treated with tris(chloroethyl)phosphate co-treated with 2-ethylhexyldiphenylphosphate co-treated with tributyl phosphate] results in increased expression of ASNS mRNA (PMID 33367866)
- [tris(2-butoxyethyl) phosphate co-treated with IMOL S-140 co-treated with tri-(2-chloroisopropyl)phosphate co-treated with tris(1,3-dichloro-2-propyl)phosphate co-treated with triphenyl phosphate co-treated with santicizer 148 co-treated with tris(chloroethyl)phosphate co-treated with 2-ethylhexyldiphenylphosphate co-treated with tributyl phosphate] results in increased expression of ATF4 mRNA (PMID 33367866)
- [tris(2-butoxyethyl) phosphate co-treated with IMOL S-140 co-treated with tri-(2-chloroisopropyl)phosphate co-treated with tris(1,3-dichloro-2-propyl)phosphate co-treated with triphenyl phosphate co-treated with santicizer 148 co-treated with tris(chloroethyl)phosphate co-treated with 2-ethylhexyldiphenylphosphate co-treated with tributyl phosphate] results in decreased expression of C3AR1 mRNA (PMID 33367866)
- [tris(2-butoxyethyl) phosphate co-treated with IMOL S-140 co-treated with tri-(2-chloroisopropyl)phosphate co-treated with tris(1,3-dichloro-2-propyl)phosphate co-treated with triphenyl phosphate co-treated with santicizer 148 co-treated with tris(chloroethyl)phosphate co-treated with 2-ethylhexyldiphenylphosphate co-treated with tributyl phosphate] results in decreased expression of CDH5 mRNA (PMID 33367866)
- [tris(2-butoxyethyl) phosphate co-treated with IMOL S-140 co-treated with tri-(2-chloroisopropyl)phosphate co-treated with tris(1,3-dichloro-2-propyl)phosphate co-treated with triphenyl phosphate co-treated with santicizer 148 co-treated with tris(chloroethyl)phosphate co-treated with 2-ethylhexyldiphenylphosphate co-treated with tributyl phosphate] results in decreased expression of COL10A1 mRNA (PMID 33367866)
- [tris(2-butoxyethyl) phosphate co-treated with IMOL S-140 co-treated with tri-(2-chloroisopropyl)phosphate co-treated with tris(1,3-dichloro-2-propyl)phosphate co-treated with triphenyl phosphate co-treated with santicizer 148 co-treated with tris(chloroethyl)phosphate co-treated with 2-ethylhexyldiphenylphosphate co-treated with tributyl phosphate] results in decreased expression of COL13A1 mRNA (PMID 33367866)
- [tris(2-butoxyethyl) phosphate co-treated with IMOL S-140 co-treated with tri-(2-chloroisopropyl)phosphate co-treated with tris(1,3-dichloro-2-propyl)phosphate co-treated with triphenyl phosphate co-treated with santicizer 148 co-treated with tris(chloroethyl)phosphate co-treated with 2-ethylhexyldiphenylphosphate co-treated with tributyl phosphate] results in decreased expression of COL24A1 mRNA (PMID 33367866)
- [tris(2-butoxyethyl) phosphate co-treated with IMOL S-140 co-treated with tri-(2-chloroisopropyl)phosphate co-treated with tris(1,3-dichloro-2-propyl)phosphate co-treated with triphenyl phosphate co-treated with santicizer 148 co-treated with tris(chloroethyl)phosphate co-treated with 2-ethylhexyldiphenylphosphate co-treated with tributyl phosphate] results in decreased expression of CSF1R mRNA (PMID 33367866)
- [tris(2-butoxyethyl) phosphate co-treated with IMOL S-140 co-treated with tri-(2-chloroisopropyl)phosphate co-treated with tris(1,3-dichloro-2-propyl)phosphate co-treated with triphenyl phosphate co-treated with santicizer 148 co-treated with tris(chloroethyl)phosphate co-treated with 2-ethylhexyldiphenylphosphate co-treated with tributyl phosphate] results in increased expression of CTH mRNA (PMID 33367866)
- [tris(2-butoxyethyl) phosphate co-treated with IMOL S-140 co-treated with tri-(2-chloroisopropyl)phosphate co-treated with tris(1,3-dichloro-2-propyl)phosphate co-treated with triphenyl phosphate co-treated with santicizer 148 co-treated with tris(chloroethyl)phosphate co-treated with 2-ethylhexyldiphenylphosphate co-treated with tributyl phosphate] results in increased expression of DDIT3 mRNA (PMID 33367866)
- [tris(2-butoxyethyl) phosphate co-treated with IMOL S-140 co-treated with tri-(2-chloroisopropyl)phosphate co-treated with tris(1,3-dichloro-2-propyl)phosphate co-treated with triphenyl phosphate co-treated with santicizer 148 co-treated with tris(chloroethyl)phosphate co-treated with 2-ethylhexyldiphenylphosphate co-treated with tributyl phosphate] results in increased expression of FGF21 mRNA (PMID 33367866)
- [tris(2-butoxyethyl) phosphate co-treated with IMOL S-140 co-treated with tri-(2-chloroisopropyl)phosphate co-treated with tris(1,3-dichloro-2-propyl)phosphate co-treated with triphenyl phosphate co-treated with santicizer 148 co-treated with tris(chloroethyl)phosphate co-treated with 2-ethylhexyldiphenylphosphate co-treated with tributyl phosphate] results in increased expression of FLCN mRNA (PMID 33367866)
- [tris(2-butoxyethyl) phosphate co-treated with IMOL S-140 co-treated with tri-(2-chloroisopropyl)phosphate co-treated with tris(1,3-dichloro-2-propyl)phosphate co-treated with triphenyl phosphate co-treated with santicizer 148 co-treated with tris(chloroethyl)phosphate co-treated with 2-ethylhexyldiphenylphosphate co-treated with tributyl phosphate] results in increased expression of GDF15 mRNA (PMID 33367866)
- [tris(2-butoxyethyl) phosphate co-treated with IMOL S-140 co-treated with tri-(2-chloroisopropyl)phosphate co-treated with tris(1,3-dichloro-2-propyl)phosphate co-treated with triphenyl phosphate co-treated with santicizer 148 co-treated with tris(chloroethyl)phosphate co-treated with 2-ethylhexyldiphenylphosphate co-treated with tributyl phosphate] results in increased expression of PCK2 mRNA (PMID 33367866)
- [tris(2-butoxyethyl) phosphate co-treated with IMOL S-140 co-treated with tri-(2-chloroisopropyl)phosphate co-treated with tris(1,3-dichloro-2-propyl)phosphate co-treated with triphenyl phosphate co-treated with santicizer 148 co-treated with tris(chloroethyl)phosphate co-treated with 2-ethylhexyldiphenylphosphate co-treated with tributyl phosphate] results in decreased expression of PTPRB mRNA (PMID 33367866)
- [tris(2-butoxyethyl) phosphate co-treated with IMOL S-140 co-treated with tri-(2-chloroisopropyl)phosphate co-treated with tris(1,3-dichloro-2-propyl)phosphate co-treated with triphenyl phosphate co-treated with santicizer 148 co-treated with tris(chloroethyl)phosphate co-treated with 2-ethylhexyldiphenylphosphate co-treated with tributyl phosphate] results in decreased expression of RUNX2 mRNA (PMID 33367866)
- [tris(2-butoxyethyl) phosphate co-treated with IMOL S-140 co-treated with tri-(2-chloroisopropyl)phosphate co-treated with tris(1,3-dichloro-2-propyl)phosphate co-treated with triphenyl phosphate co-treated with santicizer 148 co-treated with tris(chloroethyl)phosphate co-treated with 2-ethylhexyldiphenylphosphate co-treated with tributyl phosphate] results in decreased expression of RUNX3 mRNA (PMID 33367866)
- [tris(2-butoxyethyl) phosphate co-treated with IMOL S-140 co-treated with tri-(2-chloroisopropyl)phosphate co-treated with tris(1,3-dichloro-2-propyl)phosphate co-treated with triphenyl phosphate co-treated with santicizer 148 co-treated with tris(chloroethyl)phosphate co-treated with 2-ethylhexyldiphenylphosphate co-treated with tributyl phosphate] results in decreased expression of SMPD3 mRNA (PMID 33367866)
- [tris(2-butoxyethyl) phosphate co-treated with IMOL S-140 co-treated with tri-(2-chloroisopropyl)phosphate co-treated with tris(1,3-dichloro-2-propyl)phosphate co-treated with triphenyl phosphate co-treated with santicizer 148 co-treated with tris(chloroethyl)phosphate co-treated with 2-ethylhexyldiphenylphosphate co-treated with tributyl phosphate] results in decreased expression of SP7 mRNA (PMID 33367866)
- [tris(2-butoxyethyl) phosphate co-treated with IMOL S-140 co-treated with tri-(2-chloroisopropyl)phosphate co-treated with tris(1,3-dichloro-2-propyl)phosphate co-treated with triphenyl phosphate co-treated with santicizer 148 co-treated with tris(chloroethyl)phosphate co-treated with 2-ethylhexyldiphenylphosphate co-treated with tributyl phosphate] results in increased expression of TRIB3 mRNA (PMID 33367866)

Effects on cell and tissue processes:
- [tris(2-butoxyethyl) phosphate co-treated with IMOL S-140 co-treated with tri-(2-chloroisopropyl)phosphate co-treated with tris(1,3-dichloro-2-propyl)phosphate co-treated with triphenyl phosphate co-treated with santicizer 148 co-treated with tris(chloroethyl)phosphate co-treated with 2-ethylhexyldiphenylphosphate co-treated with tributyl phosphate] results in decreased endochondral ossification, in Limb Buds, Cells, Cultured (PMID 33367866)
